Organism: Homo sapiens
Source: DisGeNet, disease

Members (4):
- BRAF, HRAS, KRAS, MAP2K1

Category: MYOPATHY, CONGENITAL, WITH EXCESS OF MUSCLE SPINDLES